Relations of Homo sapiens EPHB2 in Comparative Toxicogenomics Database, through Pathway Commons
This database curates links between chemicals and genes. Its gene-to-gene pairs are inferred by rule, often only because both genes are linked to the same chemical, so the cited papers may not show a direct effect.

EPHB2 controls expression of AR; MYC.
EPHB2 has its expression controlled by NOG [PMID 27188386]; TGFB1 [PMID 30165855].
EPHB2 has its state changed by CXCL8 [PMID 25435355, 28238931]; HSPA1A [PMID 25435355, 31730894].
EPHB2 is affected by 17beta-estradiol [PMID 30165855]; 4,4'-sulfonyldiphenol [PMID 31601247]; Aflatoxin B2 alpha [PMID 30157460]; Arsenic [PMID 25304211]; CGP 52608 [PMID 28238834]; S-(1,2-dichlorovinyl)-L-cysteine [PMID 35811015]; aflatoxin B1 [PMID 30157460, 32234424]; aflatoxin M1 [PMID 30928695]; all-trans-retinoic acid [PMID 33167477]; antimycin A [PMID 33512557]; arsenite(3-) [PMID 23974009]; atrazine [PMID 18585445]; belinostat [PMID 26272509, 27188386]; benzo[a]pyrene [PMID 25435355, 30157460]; benzo[e]pyrene [PMID 30157460]; bisphenol A [PMID 31601247]; bortezomib [PMID 20977926]; butanal [PMID 26079696]; cadmium atom [PMID 24376830]; cisplatin [PMID 19561079, 27392435]; cobalt dichloride [PMID 19320972, 19376846]; columbamine [PMID 23124089]; copper(II) oxide [PMID 22077320]; deguelin [PMID 33512557]; dorsomorphin [PMID 27188386].
EPHB2 is affected by fenpyroximate [PMID 33512557]; lead(0) [PMID 28903495]; lipopolysaccharide [PMID 12057914, 35811015, 35953652]; mercury dibromide [PMID 26272509, 27188386]; methapyrilene [PMID 30157460]; methylmercury chloride [PMID 28001369]; nitrogen dioxide [PMID 28843141]; p-chloromercuribenzoic acid [PMID 26272509, 27188386]; panobinostat [PMID 26272509, 27188386]; paracetamol [PMID 29067470, 33387578]; phenylmercury acetate [PMID 26272509, 27188386]; picoxystrobin [PMID 33512557]; ponatinib [PMID 19878872]; potassium chromate [PMID 22714537]; propanal [PMID 26079696]; propofol [PMID 35953652]; sevoflurane [PMID 35953652]; sodium arsenite [PMID 28589171, 34032870]; sodium dichromate [PMID 17685462]; sunitinib [PMID 31533062]; tebufenpyrad [PMID 33512557]; tert-butyl hydroperoxide [PMID 15336504]; thifluzamide [PMID 33512557]; titanium dioxide [PMID 21439344]; trichostatin A [PMID 24935251, 26272509, 27188386, 28542535].
EPHB2 is affected by tunicamycin [PMID 22378314]; urethane [PMID 28818685]; valproic acid [PMID 23179753, 25979313, 26272509, 27188386, 29427782]; vorinostat [PMID 26272509, 27188386].
EPHB2 is in a complex with RORA.